probable transcriptional regulator (PA2848)

Organism: Pseudomonas aeruginosa PAO1
Location: Cytoplasmic
General function: regulation of transcription, DNA-templated
Specific function: sequence-specific DNA binding transcription factor activity